KCNK10
Organism: Homo sapiens
Identifier: P57789
Protein name: Potassium channel subfamily K member 10

Regulation collected from pathway and interaction resources:
- Transcription factors without a cited paper, each regulates transcription of KCNK10: E2F1 [PAZAR, RegNetwork, TRED, DoRothEA confidence A]
- 444899 acts on KCNK10 [Guide2Pharma; PMID 10880510]
- Binding partners, no direction known: KCNK10 [DIP, HINT; PMID 25766236, 30792303, 38755204]

Intercellular roles and location: ion channel, peripheral, plasma membrane, receptor, transmembrane, transporter